GON7 (Homo sapiens): relations recorded in Comparative Toxicogenomics Database

GON7 is affected by 2,3,7,8-tetrachlorodibenzodioxine [PMID 20106945, 21632981]; 2-palmitoylglycerol [PMID 37199045]; Aflatoxin B2 alpha [PMID 30157460]; Bisphenol B [PMID 34186270]; acrylamide [PMID 32763439]; aflatoxin B1 [PMID 27153756, 30157460]; all-trans-retinoic acid [PMID 21934132]; cannabidiol [PMID 27918106]; cisplatin [PMID 27392435]; cyclosporin A [PMID 20106945, 25562108]; dicrotophos [PMID 28302478]; doxorubicin [PMID 29803840]; rotenone [PMID 29955902]; sunitinib [PMID 31533062]; valproic acid [PMID 23179753, 25979313, 29154799]; vorinostat [PMID 27188386].